Vip
Organism: Mus musculus
Protein name: VIP peptides

Receptors in cell-cell communication lists:
Vipr1 (Vasoactive intestinal polypeptide receptor 1): listed by Baccin 2020, Cain 2020, CellChatDB v2, CellTalkDB, ConnectomeDB2025, Ding 2016, LIANA mouse consensus, NeuronChatDB, NicheNet v1, Skelly 2018, Yuzwa 2016; VIP signalling; secreted signaling; Neuropeptide; secreted ligand; curators' verdict: not expressed; PMID 10655512, 31695683, 10801840, 11027527, 11931347, 15247290, 16930633, 8074647, 8390245, 8791009, 9152366, 9437714, 9454823, 9726637, 9928018, 10570056, 807467
Vipr2 (Vasoactive intestinal polypeptide receptor 2): listed by Baccin 2020, Cain 2020, CellChatDB v2, CellTalkDB, ConnectomeDB2025, LIANA mouse consensus, NeuronChatDB, NicheNet v1, Skelly 2018, Yuzwa 2016; VIP signalling; secreted signaling; KEGG: mmu04080; Neuropeptide; inferred from the human pair; secreted ligand; curators' verdict: not expressed; PMID 12220741, 10570056, 10801840, 11931347, 16930633, 9152366, 9437714, 9454823, 9726637, 9928018, 8146174
Adcyap1r1 (Pituitary adenylate cyclase-activating polypeptide type I receptor): listed by Baccin 2020, Cain 2020, CellTalkDB, ConnectomeDB2025, LIANA mouse consensus, NicheNet v1, Skelly 2018; inferred from the human pair; secreted ligand; curators' verdict: not expressed; PMID 31284862, 10583729, 8146174, 16930633, 11931347
Sctr (Secretin receptor): listed by Baccin 2020, Cain 2020, CellChatDB v2, ConnectomeDB2025, LIANA mouse consensus, NicheNet v1, Skelly 2018; VIP signalling; secreted signaling; inferred from the human pair; secreted ligand; curators' verdict: not expressed; PMID 21597914, 1646711
Npr3 (Atrial natriuretic peptide receptor 3): listed by Cain 2020, CellTalkDB, ConnectomeDB2025, LIANA mouse consensus, Skelly 2018; inferred from the human pair; PMID 16723209
Ramp1 (Receptor activity-modifying protein 1): listed by CellTalkDB, LIANA mouse consensus, NicheNet v1; predicted; PMID 15361343
Ramp2 (Receptor activity-modifying protein 2): listed by CellTalkDB, LIANA mouse consensus, NicheNet v1; predicted; PMID 23745705
Ramp3 (Receptor activity-modifying protein 3): listed by CellTalkDB, LIANA mouse consensus, NicheNet v1; predicted; PMID 23745705
Adrb1 (Beta-1 adrenergic receptor): listed by LIANA mouse consensus, NicheNet v1; predicted
Adrb2 (Beta-2 adrenergic receptor): listed by LIANA mouse consensus, NicheNet v1; predicted
Adrb3 (Beta-3 adrenergic receptor): listed by LIANA mouse consensus, NicheNet v1; predicted
Avpr1a (Vasopressin V1a receptor): listed by LIANA mouse consensus, NicheNet v1; predicted
Dpp4 (Dipeptidyl peptidase 4): listed by CellTalkDB, LIANA mouse consensus; PMID 26919392
Gpr20 (G protein-coupled receptor 20): listed by LIANA mouse consensus, NicheNet v1; predicted
Gpr84 (G protein-coupled receptor 84): listed by LIANA mouse consensus, NicheNet v1; predicted
Pth1r (Parathyroid hormone/parathyroid hormone-related peptide receptor): listed by LIANA mouse consensus, NicheNet v1; predicted
Tshr (Thyrotropin receptor): listed by LIANA mouse consensus, NicheNet v1; predicted
Adora2a (Adenosine receptor A2a): listed by NicheNet v1; predicted
Adora2b (Adenosine receptor A2b): listed by NicheNet v1; predicted
Avpr2 (Vasopressin V2 receptor): listed by NicheNet v1; predicted
Calcr (Calcitonin receptor): listed by NicheNet v1; predicted
Calcrl (Calcitonin gene-related peptide type 1 receptor): listed by NicheNet v1; predicted
Crhr1 (Corticotropin-releasing hormone receptor 1): listed by NicheNet v1; predicted
Crhr2 (Corticotropin-releasing hormone receptor 2): listed by NicheNet v1; predicted
Drd1 (Dopamine receptor D1): listed by NicheNet v1; predicted
Drd5 (Dopamine receptor D5): listed by NicheNet v1; predicted
Fshr (Follicle-stimulating hormone receptor): listed by NicheNet v1; predicted
Gcgr (Glucagon receptor): listed by NicheNet v1; predicted
Ghrhr (Growth hormone-releasing hormone receptor): listed by NicheNet v1; predicted
Gipr (Gastric inhibitory polypeptide receptor): listed by NicheNet v1; predicted
Glp1r (Glucagon-like peptide 1 receptor): listed by NicheNet v1; predicted
Glp2r (Glucagon-like peptide 2 receptor): listed by NicheNet v1; predicted
Gpbar1 (G protein-coupled bile acid receptor 1): listed by NicheNet v1; predicted
Gpr15 (G protein-coupled receptor 15): listed by NicheNet v1; predicted
Gpr150 (Probable G protein-coupled receptor 150): listed by NicheNet v1; predicted
Gpr176 (G protein-coupled receptor 176): listed by NicheNet v1; predicted
Gpr25 (C-X-C chemokine receptor GPR25): listed by NicheNet v1; predicted
Gpr27 (Probable G protein-coupled receptor 27): listed by NicheNet v1; predicted
Gpr45 (Protein carrier GPR45): listed by NicheNet v1; predicted
Gpr83 (G protein-coupled receptor 83): listed by NicheNet v1; predicted
Hrh2 (Histamine H2 receptor): listed by NicheNet v1; predicted
Htr4 (5-hydroxytryptamine receptor 4): listed by NicheNet v1; predicted
Htr6 (5-hydroxytryptamine receptor 6): listed by NicheNet v1; predicted
Htr7 (5-hydroxytryptamine receptor 7): listed by NicheNet v1; predicted
Lhcgr (Lutropin-choriogonadotropic hormone receptor): listed by NicheNet v1; predicted
Mc1r (Melanocyte-stimulating hormone receptor): listed by NicheNet v1; predicted
Mc2r (Adrenocorticotropic hormone receptor): listed by NicheNet v1; predicted
Mc3r (Melanocortin receptor 3): listed by NicheNet v1; predicted
Mc4r (Melanocortin receptor 4): listed by NicheNet v1; predicted
Mc5r (Melanocortin receptor 5): listed by NicheNet v1; predicted
Npsr1 (Neuropeptide S receptor): listed by NicheNet v1; predicted
Ptgdr (Prostaglandin D2 receptor): listed by NicheNet v1; predicted
Ptger2 (Prostaglandin E2 receptor EP2 subtype): listed by NicheNet v1; predicted
Ptger4 (Prostaglandin E2 receptor EP4 subtype): listed by NicheNet v1; predicted
Ptgir (Prostacyclin receptor): listed by NicheNet v1; predicted
Pth2r (Parathyroid hormone 2 receptor): listed by NicheNet v1; predicted
Rxfp1 (Relaxin receptor 1): listed by NicheNet v1; predicted
Rxfp2 (Relaxin receptor 2): listed by NicheNet v1; predicted
Taar1 (Trace amine-associated receptor 1): listed by NicheNet v1; predicted